Text mining of the figure suggests these Homo sapiens genes: TAM, PSC, PDGFB, CXCL1, CXCL8, LOX, CX3CR1, QSOX1, SHH, TLR4, STAT3

Caption: The pancreatic cancer microenvironment participates in metastasis. The pancreatic cancer microenvironment influences every step of metastasis via multiple signaling pathways. (1) The pancreatic cancer microenvironment can stimulate angiogenesis by cytokines to favor cancer cell survival and proliferation. (2) Molecules from the pancreatic cancer microenvironment can induce lymphangiogenesis to establish a pathway for lymphatic metastasis. (3) The pancreatic cancer microenvironment can facilitate the epithelial-mesenchymal transition to cause cancer cells to enter lymphatic vessel. (4) The pancreatic cancer microenvironment can play important roles in invasion and migration to facilitate metastasis. (5) Factors and exosomes derived from the pancreatic cancer microenvironment can induce pre-metastatic niche formation in liver and lung. These molecules or exosomes can activate hepatic stellate cells (HSCs) in liver for desmoplasia
Paper: Tumor microenvironment participates in metastasis of pancreatic cancer. Bo Ren, et al. Mol Cancer. 2018;17:108. PMC6065152, F2
Pathway figure: Pancreatic cancer microenvironment participates in metastasis
